Type: protein
Organism: Homo sapiens

Targets:
[this protein] destabilizes PRKAR1A by polyubiquitination. PMID 21423175
[this protein] destabilizes PRKAR1B by polyubiquitination. PMID 21423175
[this protein] destabilizes PRKAR2A by polyubiquitination. PMID 21423175
[this protein] destabilizes PRKAR2B by polyubiquitination. PMID 21423175
[this protein] up-regulates the activity of MFHAS1 by ubiquitination. PMID 28471450

Regulator: PJA2
Identifier: O43164
Protein name: E3 ubiquitin-protein ligase Praja-2